Ortholog: Vesiculovirus glycoprotein
KEGG ortholog K24590
Symbol: G

Functional classification:
  KEGG Orthology (KO) > Brite Hierarchies > Viral protein families > Viral proteins
  KEGG Orthology (KO) > Brite Hierarchies > Viral protein families > Viral fusion proteins
  Viral proteins > -ssRNA viruses > Lyssavirus
  Viral fusion proteins > Class III fusion proteins > Rhabdoviridae

References:
  Rose JK and Gallione CJ. Nucleotide sequences of the mRNA's encoding the vesicular stomatitis virus G and M proteins determined from cDNA clones containing the complete coding regions. J Virol 39:519-28 (1981) PMID:6268840
  Libersou S et al. Distinct structural rearrangements of the VSV glycoprotein drive membrane fusion. J Cell Biol 191:199-210 (2010) PMID:20921141
